1-3-alpha-D-Glucans (cpd21751) in ModelSEED biochemistry

formula C18H30O16R2, charge 0; SMILES *O[C@H]1O[C@H](CO)[C@@H](O)[C@H](O[C@H]2O[C@H](CO)[C@@H](O)[C@H](O[C@H]3O[C@H](CO)[C@@H](O)[C@H](O*)[C@H]3O)[C@H]2O)[C@H]1O

Synonyms: (1,3-alpha-D-glucosyl)(n); (1,3-alpha-D-glucosyl)(n+1); (1,3-alpha-D-glucosyl)(n-1); 1,3-alpha-D-glucan; a 1,3-alpha-D-glucan

MetaCyc 1-3-alpha-D-Glucans

Formed in:
- UDP-glucose + 1-3-alpha-D-Glucans <=> UDP + 1-3-alpha-D-Glucans (rxn60801)
- H2O + 1-3-alpha-D-Glucans <=> D-Glucose + 1-3-alpha-D-Glucans (rxn60808)
- Sucrose + 1-3-alpha-D-Glucans <=> D-Fructose + 1-3-alpha-D-Glucans (rxn60827)